EC 2.4.1.281: 4-O-beta-D-mannosyl-D-glucose phosphorylase

Reaction catalysed:
- beta-D-mannosyl-(1->4)-D-glucose + phosphate = alpha-D-mannose 1-phosphate + D-glucose
Other names: mannosylglucose phosphorylase
Comments:
- This enzyme forms part of a mannan catabolic pathway in the anaerobic bacterium Bacteroides fragilis NCTC 9343.
Class: Transferases (EC 2.-.-.-) > Glycosyltransferases (EC 2.4.-.-) > Hexosyltransferases (EC 2.4.1.-)
Rhea reactions: beta-D-mannosyl-(1->4)-D-glucose + phosphate = alpha-D-mannose 1-phosphate + D-glucose (RHEA:32531)

Swiss-Prot proteins (2 in 2 organisms):
- Bacteroides fragilis (strain ATCC 25285 / DSM 2151 / CCUG 4856 / JCM 11019 / LMG 10263 / NCTC 9343 / Onslow / VPI 2553 / EN-2): BF0772 (Q5LH68)
- Hominimerdicola alba (strain ATCC 27210 / DSM 20455 / JCM 14654 / NCDO 2250 / 7) (Ruminococcus albus): Rumal_0852 (E6UIS7)
